Regulon: PhnR regulon
Organism: Moritella sp. PE36
Source: RegPrecise 3
Regulator type: Transcription factor
Regulation mode: repressor
Size: 7 genes in 3 operons
Method: comparative genomics reconstruction; positions are relative to the first gene's start codon
Biological process: Phosphonate utilization; 2-aminoethylphosphonate utilization
Regulator family: GntR/Others
Regulator locus tag: PE36_23527
Regulog: PhnR - Psychromonadaceae/Aeromonadales

Regulated operons:
Operon phnW-COG0160-phnX
  Sites: ATTCTGGTCTGTACCAGATT at -228 (score 5.6); AAACTGGTATAGTCCAAATG at -17 (score 5.7)
  phnW (PE36_23507): 2-aminoethylphosphonate:pyruvate aminotransferase (EC 2.6.1.37)
  COG0160 (PE36_23502): 4-aminobutyrate aminotransferase and related aminotransferases
  phnX (PE36_23497): Phosphonoacetaldehyde hydrolase (EC 3.11.1.1)
Operon phnT-phnU-phnR
  Site: ATACTGGTATAGTCCAAATA at -24 (score 5.5)
  phnT (PE36_23517): 2-aminoethylphosphonate ABC transporter, ATP-binding protein (TC 3.A.1.9.1)
  phnU (PE36_23522): 2-aminoethylphosphonate ABC transporter, permease protein I (TC 3.A.1.9.
  phnR (PE36_23527): 2-aminoethylphosphonate uptake and metabolism regulator, GntR family
Operon phnS
  Sites: CATTTGGACTATACCAGTTT at -261 (score 5); AATCTGGTACAGACCAGAAT at -50 (score 6.2)
  phnS (PE36_23512): 2-aminoethylphosphonate ABC transporter, periplasmic binding component (TC 3.A.1.9.1)
